Pyrimidine synthesis in Acinetobacter baumannii AB0057
Subsystem of Curated model of A. baumannii AB0057 (BioModels MODEL2406250011), a genome-scale metabolic model of Acinetobacter baumannii AB0057. It holds 11 reactions and 18 genes.

- 2 ATP + L-glutamine + Water + Bicarbonate -> 2 ADP + Carbamoyl phosphate + L-glutamate(1-) + 2 proton + hydrogenphosphate in the cytoplasm. Carbamoyl-phosphate synthase (glutamine-hydrolysing) (EC 6.3.5.5), encoded by 480119.5.peg.2988 or 480119.5.peg.2989. Rhea 18633, 18634; KEGG R00575; MetaNetX MNXR96485.
- L-aspartate(1-) + Carbamoyl phosphate -> N-Carbamoyl-L-aspartate + proton + hydrogenphosphate in the cytoplasm. Aspartate carbamoyltransferase (EC 2.1.3.2), encoded by 480119.5.peg.1293. Rhea 20013, 20014; KEGG R01397; MetaNetX MNXR96080.
- (S)-dihydroorotate + Water <-> N-Carbamoyl-L-aspartate + proton in the cytoplasm. Dihydroorotase (EC 3.5.2.3), encoded by 480119.5.peg.1127 or 480119.5.peg.1294. Rhea 24296, 24297; KEGG R01993; MetaNetX MNXR97428.
- ATP + L-glutamine + Water + UTP -> ADP + CTP + L-glutamate(1-) + 2 proton + hydrogenphosphate in the cytoplasm. CTP synthase (glutamine) (EC 6.3.4.2), encoded by 480119.5.peg.2157. Rhea 26426, 26427; KEGG R00573; MetaNetX MNXR96945.
- (S)-dihydroorotate + Ubiquinone-8 -> Orotate + Ubiquinol-8 in the cytoplasm. Dihydoorotic acid dehydrogenase (quinone8) (EC 1.3.5.2), encoded by 480119.5.peg.2520. Rhea 28687, 28688; MetaNetX MNXR97418.
- Orotate + 5-Phospho-alpha-D-ribose 1-diphosphate -> Orotidine 5-phosphate + Diphosphate in the cytoplasm. Orotidine-5-phosphate pyrophosphate phosphoribosyltransferase (EC 2.4.2.10), encoded by 480119.5.peg.3645.
- proton + Orotidine 5-phosphate -> carbon dioxide + UMP in the cytoplasm. Orotidine-5'-phosphate decarboxylase (EC 4.1.1.23), encoded by 480119.5.peg.1771. Rhea 11596, 11597; KEGG R00965; MetaNetX MNXR102190.
- (S)-dihydroorotate + Menaquinone 8 -> Menaquinol 8 + Orotate in the cytoplasm. Dihydroorotic acid (menaquinone-8) (EC 1.3.5.2), encoded by 480119.5.peg.2520. Rhea 29199, 29200; MetaNetX MNXR97421.
- GTP + Thymidine -> dTMP + GDP + proton in the cytoplasm. Thymidine kinase GTPThymidine (EC 2.7.1.21), no gene assigned.
- ATP + Uridine -> ADP + proton + UMP in the cytoplasm. Uridine kinase  ATPUridine (EC 2.7.1.213, 2.7.1.48), no gene assigned. Rhea 16825, 16826; KEGG R00964; MetaNetX MNXR105162.
- alpha-D-Ribose 5-phosphate + uracil <-> Water + Pseudouridine 5-phosphate in the cytoplasm. YUMP synthetase (EC 4.2.1.70), encoded by (g.1744.peg.2092 and (g.1744.peg.3414 or g.1744.peg.2923)) or (g.1744.peg.1735 and unknown gene and g.1744.peg.3534 and g.1744.peg.3111 and (g.1744.peg.844 or g.1744.peg.1940) and g.1744.peg.3353). MetaNetX MNXR103310.

Genes: 480119.5.peg.1293, 480119.5.peg.2988, 480119.5.peg.2989, 480119.5.peg.2157, 480119.5.peg.2520, 480119.5.peg.1127, 480119.5.peg.1294, 480119.5.peg.1771, 480119.5.peg.3645, g.1744.peg.2092, g.1744.peg.3414, g.1744.peg.2923, g.1744.peg.1735, g.1744.peg.3534, g.1744.peg.3111, g.1744.peg.844, g.1744.peg.1940, g.1744.peg.3353